ModelSEED model template for archaea, version 6. Each reaction is followed by the functional roles that bring it into a model.

NADP + Formate => NADPH + CO2 (rxn00103; conditional)
ATP + CoA + Acetate => PPi + AMP + Acetyl-CoA + H+ (rxn00175; conditional)
  requires: Acetyl-coenzyme A synthetase (EC 6.2.1.1) OR Acetyl-CoA synthetase (EC 6.2.1.1) OR Acyl-CoA synthetases (AMP-forming)/AMP-acid ligases
Phosphate + Acetyl-CoA <=> CoA + Acetylphosphate (rxn00173; conditional)
  requires: Phosphate acetyltransferase (EC 2.3.1.8) OR Phosphate acetyltransferase (EC 2.3.1.8), ethanolamine utilization-specific
ATP + Acetate <=> ADP + Acetylphosphate (rxn00225; conditional)
  requires: Acetate kinase (EC 2.7.2.1) OR Propionate kinase, propanediol utilization (EC 2.7.2.1)
2-Phospho-D-glycerate <=> H2O + Phosphoenolpyruvate (rxn00459; conditional)
  requires: Enolase (EC 4.2.1.11)
Phosphate + Oxaloacetate + H+ <=> H2O + CO2 + Phosphoenolpyruvate (rxn00251; conditional)
  requires: Phosphoenolpyruvate carboxylase (EC 4.1.1.31) OR Phosphoenolpyruvate carboxylase, archaeal (EC 4.1.1.31)
L-Glutamate + Methanamine <=> NH3 + N-Methyl-L-glutamate (rxn01160; conditional)
H2O + (2R)-Phosphosulfolactate => Phosphate + (2R)-3-Sulfolactate (rxn04036; conditional)
  requires: 2-phosphosulfolactate phosphatase (EC 3.1.3.71)
NAD + (2R)-3-Sulfolactate <=> NADH + H+ + 3-Sulfopyruvate (rxn04934; conditional)
  requires: (R)-2-hydroxyacid dehydrogenase, similar to L-sulfolactate dehydrogenase (EC 1.1.1.272) AND L-sulfolactate dehydrogenase (EC 1.1.1.272)
H+ + 3-Sulfopyruvate => CO2 + Sulfoacetaldehyde (rxn04026; conditional)
  requires: Sulfopyruvate decarboxylase - alpha subunit (EC 4.1.1.79) AND Sulfopyruvate decarboxylase - beta subunit (EC 4.1.1.79)
Phosphoenolpyruvate + Sulfite => (2R)-Phosphosulfolactate (rxn07307; conditional)
  requires: Phosphosulfolactate synthase (EC 4.4.1.19)
H2O + ATP + Pyruvate => Phosphate + AMP + Phosphoenolpyruvate + 3 H+ (rxn00147; conditional)
  requires: Phosphoenolpyruvate synthase (EC 2.7.9.2) OR (Putative phosphoenolpyruvate synthase/pyruvate phosphate dikinase, C-terminal domain AND Putative phosphoenolpyruvate synthase/pyruvate phosphate dikinase, N-terminal domain)
ATP + L-Threonine + 7-mercaptoheptanoic acid => ADP + Phosphate + H+ + 7-mercaptoheptanoylthreonine (rxn10425; gapfilling)
ATP + 7-mercaptoheptanoylthreonine => ADP + HTP (rxn10475; gapfilling)
Methyl CoM + HTP <=> H+ + Methane + CoM-S-S-CoB (rxn03127; conditional)
  requires: Methyl coenzyme M reductase alpha subunit (EC 2.8.4.1) AND Methyl coenzyme M reductase I alpha subunit (EC 2.8.4.1) AND Methyl coenzyme M reductase gamma subunit (EC 2.8.4.1) AND Methyl coenzyme M reductase beta subunit (EC 2.8.4.1) AND coenzyme-B sulfoethylthiotransferase (EC 2.8.4.1)
NADH + O2 + H+ + Methane => H2O + NAD + Methanol (rxn00843; conditional)
NAD + Methanol <=> NADH + Formaldehyde + H+ (rxn00430; conditional)
  requires: methanol dehydrogenase (EC 1.1.1.244)
H2O + NAD + Formaldehyde <=> NADH + Formate + 2 H+ (rxn00429; conditional)
  requires: Glutathione-independent formaldehyde dehydrogenase (EC 1.2.1.46)
NAD + 1-Hydroxypentane-1,2,5-tricarboxylate => NADH + CO2 + 2-Oxopimelate (rxn11745; gapfilling)
H2O + Acetyl-CoA + 2-Oxopimelate => CoA + H+ + (R)-(homo)3citrate (rxn11859; conditional)
  requires: Coenzyme B synthesis from 2-oxoglutarate: steps 1, 6, and 10
(R)-(homo)3citrate <=> H2O + cis-(homo)3aconitate (rxn10596; gapfilling)
  requires: Methanogen homoaconitase, large subunit (EC 4.2.1.114) AND Methanogen homoaconitase, small subunit (EC 4.2.1.114)
H2O + cis-(homo)3aconitate <=> (-)threo-iso(homo)3citrate (rxn10469; gapfilling)
  requires: Homoaconitase small subunit (EC 4.2.1.36) AND Homoaconitase large subunit (EC 4.2.1.36)
NAD + (-)threo-iso(homo)3citrate => NADH + CO2 + 2-Oxosuberate (rxn39887; gapfilling)
  requires: Coenzyme B synthesis from 2-oxoglutarate: steps 5, 9, and 13
H+ + 2-Oxosuberate => CO2 + 7-oxoheptanoic acid (rxn11855; gapfilling)
NAD + 1-Hydroxyhexane-1,2,6-tricarboxylate => NADH + CO2 + 2-Oxosuberate (rxn11746; gapfilling)
GTP + (2S)-2-Phospholactate <=> PPi + lactyl-(2)-diphospho-(5')-guanosine (rxn16234; conditional)
  requires: 2-phospho-L-lactate guanylyltransferase (EC 2.7.7.68)
7,8-didemethyl-8-hydroxy-5-deazariboflavin + lactyl-(2)-diphospho-(5')-guanosine => 2 H+ + GMP + Coenzyme F420-0 (rxn16235; conditional)
  requires: Lactyl (2) diphospho-(5')guanosine:7,8-didemethyl-8-hydroxy-5-deazariboflavin 2-phospho-L-lactate transferase (EC 2.7.8.28)
L-Glutamate + GTP + Coenzyme F420-0 => Phosphate + GDP + H+ + Coenzyme F420-1 (rxn16236; conditional)
  requires: coenzyme F420-0:L-glutamate ligase (EC 6.3.2.31)
L-Glutamate + GTP + Coenzyme F420-1 => Phosphate + GDP + Coenzyme F420 (rxn16237; conditional)
  requires: F420-1:L-glutamate ligase (EC 6.3.2.34)
H+ + Coenzyme F420 + 5,10-Methylenetetrahydromethanopterin <=> Reduced coenzyme F420 + 5,10-Methenyltetrahydromethanopterin (rxn03079; conditional)
  requires: Methylene tetrahydromethanopterin dehydrogenase (EC 1.5.99.9) OR F420-dependent methylenetetrahydromethanopterin dehydrogenase (EC 1.5.99.9)
H2O + 5,10-Methenyltetrahydromethanopterin <=> H+ + 5-Formyl-H4MPT (rxn02480; conditional)
  requires: N(5),N(10)-methenyltetrahydromethanopterin cyclohydrolase (EC 3.5.4.27)
Methanofuran + 5-Formyl-H4MPT => H+ + Formylmethanofuran + H4MPT (rxn02431; conditional)
  requires: Formylmethanofuran--tetrahydromethanopterin N-formyltransferase (EC 2.3.1.101)
Formaldehyde + H4MPT <=> H2O + 5,10-Methylenetetrahydromethanopterin (rxn07847; gapfilling)
  requires: 5,6,7,8-tetrahydromethanopterin hydro-lyase (EC 4.2.1.147)
Reduced coenzyme F420 + 5,10-Methylenetetrahydromethanopterin <=> Coenzyme F420 + 5-Methyl-H4MPT (rxn03085; conditional)
  requires: F420-dependent N(5),N(10)-methylenetetrahydromethanopterin reductase (EC 1.5.99.11)
CoM [cytosol] + 5-Methyl-H4MPT [cytosol] + 2 Na+ [cytosol] <=> H4MPT [cytosol] + Methyl CoM [cytosol] + 2 Na+ [extracellular] (rxn03020; conditional)
  requires: N5-methyltetrahydromethanopterin:coenzyme M methyltransferase subunit F (EC 2.1.1.86) AND N5-methyltetrahydromethanopterin:coenzyme M methyltransferase subunit D (EC 2.1.1.86) AND N5-methyltetrahydromethanopterin:coenzyme M methyltransferase subunit H (EC 2.1.1.86) AND N5-methyltetrahydromethanopterin:coenzyme M methyltransferase subunit E (EC 2.1.1.86) AND N5-methyltetrahydromethanopterin:coenzyme M methyltransferase subunit G (EC 2.1.1.86) AND N5-methyltetrahydromethanopterin:coenzyme M methyltransferase subunit A (EC 2.1.1.86) AND N5-methyltetrahydromethanopterin:coenzyme M methyltransferase subunit B (EC 2.1.1.86) AND N5-methyltetrahydromethanopterin:coenzyme M methyltransferase subunit C (EC 2.1.1.86)
CoA + CO + 5-Methyl-H4MPT => Acetyl-CoA + H+ + H4MPT (rxn15962; conditional)
  requires: CO dehydrogenase/acetyl-CoA synthase subunit beta, acetyl-CoA synthase (EC 2.3.1.169) AND CO dehydrogenase/acetyl-CoA synthase, acetyl-CoA synthase subunit (EC 2.3.1.169)
H2O + CO + Oxidizedferredoxin => CO2 + 3 H+ + Reducedferredoxin (rxn07189; conditional)
CoA + Pyruvate + 2 Oxidizedferredoxin => CO2 + Acetyl-CoA + H+ + 2 Reducedferredoxin (rxn13974; conditional)
  requires: (Pyruvate:ferredoxin oxidoreductase, beta subunit (EC 1.2.7.1) AND Pyruvate:ferredoxin oxidoreductase, gamma subunit (EC 1.2.7.1) AND Pyruvate:ferredoxin oxidoreductase, delta subunit (EC 1.2.7.1) AND Pyruvate:ferredoxin oxidoreductase, alpha subunit (EC 1.2.7.1)) OR 2-oxoglutarate/2-oxoacid ferredoxin oxidoreductase, gamma subunit (EC 1.2.7.-) OR 2-oxoglutarate/2-oxoacid ferredoxin oxidoreductase, beta subunit (EC 1.2.7.-) OR 2-oxoglutarate/2-oxoacid ferredoxin oxidoreductase, alpha subunit (EC 1.2.7.-)
H2O + S-Formylglutathione <=> GSH + Formate + H+ (rxn00377; conditional)
  requires: S-formylglutathione hydrolase (EC 3.1.2.12)
O2 + Methanol => H2O2 + Formaldehyde (rxn00432; conditional)
H2O + 2 Formaldehyde <=> Formate + H+ + Methanol (rxn00435; conditional)
Methanol + CoM <=> H2O + Methyl CoM (rxn10568; gapfilling)
(CH3)3N + CoM <=> (CH3)2NH + Methyl CoM (rxn10613; gapfilling)
ATP + D-fructose-6-phosphate => ADP + H+ + D-fructose-1,6-bisphosphate (rxn00545; conditional)
  requires: 6-phosphofructokinase class II (EC 2.7.1.11) OR 6-phosphofructokinase (EC 2.7.1.11)
H2O + D-fructose-1,6-bisphosphate => Phosphate + D-fructose-6-phosphate (rxn00549; conditional)
  requires: Fructose-1,6-bisphosphatase, GlpX type (EC 3.1.3.11) OR Fructose-1,6-bisphosphatase, type V, archaeal (EC 3.1.3.11) OR Fructose-1,6-bisphosphatase, type I (EC 3.1.3.11) OR Fructose-1,6-bisphosphatase, Bacillus type (EC 3.1.3.11) OR Fructose-1,6-bisphosphatase, Mycobacterial type SUP1 (EC 3.1.3.11) OR Fructose-bisphosphate aldolase/bisphosphatase ancestral bifunctional (EC 4.1.2.13) (EC 3.1.3.11)
D-arabino-6-Phospho-hex-3-ulose <=> D-fructose-6-phosphate (rxn03644; conditional)
  requires: 6-phospho-3-hexuloisomerase OR 6-phospho-3-hexuloisomerase (EC 5.3.1.27)
ATP + Glycerone => ADP + H+ + Glycerone-phosphate (rxn00744; conditional)
  requires: Dihydroxyacetone kinase, ATP-dependent (EC 2.7.1.29) OR Putative dihydroxyacetone kinase (EC 2.7.1.29), ADP-binding subunit OR Putative dihydroxyacetone kinase (EC 2.7.1.29), dihydroxyacetone binding subunit OR Dihydroxyacetone kinase family protein
D-fructose-1,6-bisphosphate <=> Glycerone-phosphate + Glyceraldehyde3-phosphate (rxn00786; conditional)
  requires: Fructose-bisphosphate aldolase class II (EC 4.1.2.13) OR Fructose-bisphosphate aldolase class I (EC 4.1.2.13) OR Fructose-bisphosphate aldolase, archaeal class I (EC 4.1.2.13) OR Fructose-bisphosphate aldolase class II (EC 4.1.2.13) homolog OR Fructose-bisphosphate aldolase/bisphosphatase ancestral bifunctional (EC 4.1.2.13) (EC 3.1.3.11)
Formaldehyde + D-Xylulose5-phosphate <=> Glyceraldehyde3-phosphate + Glycerone (rxn01048; conditional)
H+ + (CH3)3NO <=> Formaldehyde + (CH3)2NH (rxn01818; conditional)
Formaldehyde + D-Ribulose5-phosphate <=> D-arabino-6-Phospho-hex-3-ulose (rxn03643; conditional)
  requires: D-arabino-3-hexulose 6-phosphate formaldehyde lyase OR D-arabino-3-hexulose 6-phosphate formaldehyde-lyase (EC 4.1.2.43)
H2O + FAD + (CH3)3N <=> (CH3)3NO + FADH2 (rxn01862; conditional)
NADH + O2 + (CH3)3N => H2O + NAD + (CH3)3NO (rxn03899; conditional)
H+ + CoM-S-S-CoB + Dihydromethanophenazine <=> CoM + HTP + Methanophenazine (rxn03126; conditional)
  requires: CoB--CoM heterodisulfide reductase subunit B (EC 1.8.98.1) OR CoB--CoM heterodisulfide reductase subunit C (EC 1.8.98.1) OR CoB--CoM heterodisulfide reductase subunit A (EC 1.8.98.1)
GSH + Formaldehyde <=> S-(Hydroxymethyl)glutathione (rxn04791; spontaneous)
  requires: Glutathione-dependent formaldehyde-activating enzyme (EC 4.4.1.22)
NAD + S-(Hydroxymethyl)glutathione <=> NADH + H+ + S-Formylglutathione (rxn04792; conditional)
  requires: S-(hydroxymethyl)glutathione dehydrogenase (EC 1.1.1.284)
Coenzyme F420 + H2 <=> Reduced coenzyme F420 (rxn06299; conditional)
  requires: (Coenzyme F420 hydrogenase alpha subunit (FruA) (EC 1.12.98.1) AND Coenzyme F420 hydrogenase alpha subunit (FrcA) (EC 1.12.98.1) AND Coenzyme F420 hydrogenase beta subunit (FruB) (EC 1.12.98.1) AND Coenzyme F420 hydrogenase beta subunit (FrcB) (EC 1.12.98.1) AND coenzyme F420 hydrogenase (EC 1.12.98.1) AND Coenzyme F420 hydrogenase gamma subunit (FruG) (EC 1.12.98.1) AND Coenzyme F420 hydrogenase gamma subunit (FrcG) (EC 1.12.98.1)) OR Coenzyme F420-reducing hydrogenase related protein
5,10-Methenyltetrahydromethanopterin + H2 => H+ + 5,10-Methylenetetrahydromethanopterin (rxn06696; conditional)
  requires: H(2)-dependent N5,N10-methylenetetrahydromethanopterin dehydrogenase OR 5,10-methenyltetrahydromethanopterin hydrogenase (EC 1.12.98.2)
NADP + 5,10-Methylenetetrahydromethanopterin <=> NADPH + 5,10-Methenyltetrahydromethanopterin (rxn07848; conditional)
H2O + Formylmethanofuran <=> Formate + Methanofuran (rxn07849; conditional)
H2O + cis-(homo)2aconitate <=> (-)threo-iso(homo)2citrate (rxn10468; gapfilling)
  requires: Methanogen homoaconitase, large subunit (EC 4.2.1.114) AND Methanogen homoaconitase, small subunit (EC 4.2.1.114)
NAD + (-)threo-iso(homo)2citrate => NADH + CO2 + 2-Oxopimelate (rxn39886; conditional)
  requires: Coenzyme B synthesis from 2-oxoglutarate: steps 5, 9, and 13
(R)-(homo)2citrate <=> H2O + cis-(homo)2aconitate (rxn10595; gapfilling)
  requires: Methanogen homoaconitase, large subunit (EC 4.2.1.114) AND Methanogen homoaconitase, small subunit (EC 4.2.1.114)
H2O + Acetyl-CoA + 2-Oxoadipate => CoA + H+ + (R)-(homo)2citrate (rxn11858; conditional)
  requires: Coenzyme B synthesis from 2-oxoglutarate: steps 1, 6, and 10
2 Cytochrome c3+ + Methanol <=> Formaldehyde + 2 H+ + 2 Cytochrome c2+ (rxn14207; conditional)
L-Serine + H4MPT <=> H2O + Glycine + 5,10-Methylenetetrahydromethanopterin (rxn15964; conditional)
  requires: Serine hydroxymethyltransferase (tetrahydromethanopterin-dependent)
ATP + L-Glutamate + Coenzyme F420 => ADP + Phosphate + 2 H+ + Coenzyme F420-3 (rxn16238; conditional)
  requires: Coenzyme gamma-F420-2:L-glutamate ligase (EC 6.3.2.32)

The pathway above is Methane metabolism.